# Fzd8-Ror2-Wnt5a complex

Organism: Mus musculus
Source: CORUM
Cell line: MEF cells
Purification: coimmunoprecipitation
Reference: PMID 21078818

Subunits (3):
- Fzd8 (frizzled class receptor 8): Frizzled-8
- Ror2 (receptor tyrosine kinase-like orphan receptor 2): Tyrosine-protein kinase transmembrane receptor ROR2
- Wnt5a (WNT family member 5A): Protein Wnt-5a

Functions: non-canonical Wnt signaling pathway
